Innate immune signalling in response to cytosolic DNA and DNA damage
DNA sensing in cancer: Pro-tumour and anti-tumour functions of cGAS–STING signalling. Otto P.G. Wheeler, et al. Essays Biochem. 2023 Sep;67(6):905-918. PMC10539950, F2

On detecting cytosolic DNA, cGAS synthesises the second messenger cGAMP which can be exported to adjacent cells or the extracellular environment using gap junctions and exporters. Within the cell, cGAMP can go on to bind STING anchored to the endoplasmic reticulum (ER). STING is subject to numerous posttranslational modifications, then transported from the ER to the Golgi where it forms a complex with TBK1 and is phosphorylated by TBK1 at Serine 366. This serves to recruit the transcription factor IRF3 to the complex, which is also phosphorylated by TBK1. IRF3 and NF-κB p65 then promote the production of IFN-Is and chemokines including CXCL10 and CCL5. An alternative non-canonical STING signalling pathway has been identified in human epithelial cells. This pathway does not require the activity of cGAS, but the DNA damage sensing proteins PARP-1 and ATM, as well as the DNA binding protein IFI16 which shuttles between the nucleus and cytosol. cGAS-independent DNA damage sensing favours the activation of NF-κB over IRF3, generating a more pro-inflammatory cytokine profile that is distinct from canonical STING signalling. In cancer cells, canonical STING activation can be re-wired to induce the activation of NF-κB p52, which also induces a pro-inflammatory cytokine profile that may aid tumour progression.

Automatic matches of the figure's words to Homo sapiens gene names (unchecked): CGAS, IRF3, TBK1, CXCL10, CCL5, RELB, ATM, IFI16, TRAF6, CCL20
